Organism: Homo sapiens

Complexes listed under this subunit:
1. [this subunit] x4 [PDB; PDB:4y2e]

Subunit: DUSP7